Automatic matches of the figure's words to Homo sapiens gene names (unchecked): FGF1, MAPK3, SPRY2, NRAS, MAPK1, FGF14, FGF8, KRAS, FGF2, GRB2, HRAS, FGF5, AHSP, FGF7, FGF23, FGF9, FGFR2, FGFR4, FGF11, FGF12, FGF10, FGF3, SMDT1, FGF21, FGF18, FGF6, FGF20, FGFRL1, FGF19, FGF17, FGFR1, FGF4, FGFR3, FGF22, FGF13, FGF16

Caption: PGA1 binds to cysteine 118 of Ras and induces Ras·GTP loading and Raf/MEK/ERK/Elk1 pathway activation. Overexpression of Sprouty2 (Spry2) wt or Spry2 P59A P304A double mutant (unable to bind Grb2) block cyP and FGF-elicited ERK phosphorylation but not Ras activation, probably due to an effect on Raf signaling. However, Spry2 Y55F mutant does not inhibit cyP and FGF-induced ERK pathway activation, although treatment with PGA1 was unable to promote tyrosine-phosphorylation of Spry2; in sharp contrast, RTK activation (mainly EGFR) provokes tyrosine-phosphorylation of Spry2 (at Y55 residue) increasing its binding affinity to the SH2 domain of c-Cbl, which leads to Spry2 ubiquitination.
Paper: Sprouty2 and Spred1-2 Proteins Inhibit the Activation of the ERK Pathway Elicited by Cyclopentenone Prostanoids. Carlota A. García-Domínguez, et al. PLoS One. 2011;6(2):e16787. PMC3043057, Figure 6
Pathway figure: Sprouty2 and Spred1-2 Proteins Inhibit the Activation of the ERK Pathway Elicited by Cyclopentenone Prostanoids
